MNXR111796: 6-methylthiopurine 5'-monophosphate ribonucleotide:diphosphate phospho-D-ribosyltransferase

Reaction: 5-phospho-alpha-D-ribose 1-diphosphate + 6-methylthiopurine + 2 H(+) = diphosphate + 6-Methylthiopurine 5'-monophosphate ribonucleotide
Mass and charge balanced.
EC numbers: 2.4.2.8 (hypoxanthine phosphoribosyltransferase)

The same reaction in each source database:
- KEGG R08238 (6-methylthiopurine 5'-monophosphate ribonucleotide:diphosphate phospho-D-ribosyltransferase): 6-Methylmercaptopurine + 5-Phospho-alpha-D-ribose 1-diphosphate <=> 6-Methylthiopurine 5'-monophosphate ribonucleotide + Diphosphate
- ModelSEED rxn11766 (6-methylthiopurine 5'-monophosphate ribonucleotide:diphosphate phospho-D-ribosyltransferase; 6-methylthiopurine 5'-monophosphate ribonucleotide:diphosphate; R08238; phospho-D-ribosyltransferase): PRPP + 6-Methylmercaptopurine = PPi + H+ + 6-Methylthioinosine-5'-monophosphate
- ModelSEED rxn39892 (6-methylthiopurine 5'-monophosphate ribonucleotide:diphosphate phospho-D-ribosyltransferase): PRPP + Thiopurine S-methylether = PPi + H+ + 6-Methylthioinosine-5'-monophosphate
